ModE regulon
Xanthobacter autotrophicus Py2, RegPrecise 3

Biological process: Molybdenum homeostasis
Effector: Molybdate
Regulator family: ModE
Regulator locus tag: Xaut_3199
Regulog: ModE - Rhizobiales
Regulator type: Transcription factor
Regulation mode: repressor (activator)
Size: 2 genes in 1 operons
Method: comparative genomics reconstruction; positions are relative to the first gene's start codon

Regulated operons:
- modA-modB. Site: GCTGTATATGAACGAGCATACC at -38 (score 4.2). Genes: modA (Xaut_3202): Molybdate ABC transporter, substrate-binding protein; modB (Xaut_3201): Molybdate ABC transporter, permease protein.
